CCDC59: innate immunity interactions
Curated in InnateDB. Organism: Homo sapiens.

APP physically associates with CCDC59 (physical association). protein array, PMID 21832049